Flowering time under drought conditions
Regulation of Flowering Time by Environmental Factors in Plants. Zion Lee, et al. Plants (Basel). 2023 Nov;12(21). PMC10649094, F3

Regulation of flowering time under drought conditions. Drought acts as a positive signal to induce flowering in plants. Drought signal is incorporated into multiple layers of the flowering time regulatory pathway. GI, GIGANTEA; CO, CONSTANS; TSF1, TWIN SISTER OF FT 1; FT, FLOWERING LOCUS T; ABF, ABA-RESPONSIVE ELEMENT (ABRE)-BINDING FACTOR; NF-YC, NUCLEAR FACTOR Y SUBUNIT C; FBH3, FLOWERING BHLH 3; SOC1, SUPPRESSOR OF OVEREXPRESSION OF CO 1; FLC, FLOWERING LOCUS C; OST1, OPEN STOMATA 1; VOZ1, VASCULAR PLANT ONE-ZINC FINGER 1.

Automatic matches of the figure's words to Homo sapiens gene names (unchecked): RPN1, NFYC, GNAO1, GNAI1, GNAI2, GNAI3, GNAT1, GNAT2, GNAT3, GNAZ, AP2S1, STK16, UBE2D1
